Reaction: S-adenosyl-L-methionine:1,7-dimethylxanthine N3-methyltransferase
KEGG reaction R07921

[Equation]
S-Adenosyl-L-methionine + 1,7-Dimethylxanthine <=> S-Adenosyl-L-homocysteine + Caffeine

[Compounds]
  S-Adenosyl-L-methionine (C00019, C15H22N6O5S)
  S-Adenosyl-L-homocysteine (C00021, C14H20N6O5S)
  Caffeine (C07481, C8H10N4O2)
  1,7-Dimethylxanthine (C13747, C7H8N4O2)

[Substrate-product pairs]
  S-Adenosyl-L-methionine / S-Adenosyl-L-homocysteine (RC00003)
  Caffeine / 1,7-Dimethylxanthine (RC00334)

[Pathways]
  Caffeine metabolism (map00232)

[Enzymes]
  caffeine synthase (EC 2.1.1.160)

[Cross-references]
  RHEA: 10283
